EC 6.3.2.50: tenuazonic acid synthetase

Class: Ligases (EC 6.-.-.-) > Forming carbon-nitrogen bonds (EC 6.3.-.-) > Acid--amino-acid ligases (peptide synthases) (EC 6.3.2.-)
Reaction catalysed:
- acetoacetyl-CoA + L-isoleucine + ATP = tenuazonic acid + AMP + diphosphate + CoA + 2 H(+)
Rhea reactions: acetoacetyl-CoA + L-isoleucine + ATP = tenuazonic acid + AMP + diphosphate + CoA + 2 H(+) (RHEA:52800)
Comments:
- This fungal enzyme, isolated from Magnaporthe oryzae, is an non-ribosomal peptide synthetase (NRPS)-polyketide synthase (PKS) hybrid protein that consists of condensation (C), adenylation (A) and peptidyl-carrier protein (PCP) domains in the NRPS portion and a ketosynthase (KS) domain in the PKS portion.
- ATP is required for activation of isoleucine, which is then condensed with acetoacetyl-CoA.
- Cyclization and release from the enzyme are catalyzed by the KS domain.
Cofactors recorded on its proteins: pantetheine 4'-phosphate (4)

Swiss-Prot proteins (4 in 4 organisms):
- Botryobasidium botryosum (strain FD-172 SS1): TAS1 (A0A067MTM1)
- Cordyceps militaris (strain CM01) (Caterpillar fungus): TAS1 (G3J9P0)
- Gloeophyllum trabeum (strain ATCC 11539 / FP-39264 / Madison 617) (Brown rot fungus): TAS1 (S7RK07)
- Pyricularia oryzae (strain 70-15 / ATCC MYA-4617 / FGSC 8958) (Rice blast fungus) (Magnaporthe oryzae): TAS1 (G4N137)
